Scheme of the JAs biosynthesis pathway in Arabidopsis thaliana
Jasmonic Acid Signaling Pathway in Plants. Jingjun Ruan, et al. Int J Mol Sci. 2019 May;20(10):2479. PMC6566436, F1

Scheme of the JAs biosynthesis pathway in Arabidopsis thaliana. The enzymes and the intermediates are indicated as follows: LOX for lipoxygenase, AOS for allene oxide synthase, AOC for allene oxide cyclase, OPR3 for OPDA reductase, JAR1 for jasmonate resistant 1, JMT for JA carboxyl methyltransferase; 18:3 for α-linolenic acid, 16:3 for hexadecatrienoic acid, OPDA for 12-oxo-phytodienoic acid, dnOPDA for dinor-12-oxo-phytodienoic acid, OPC8 for 8-(3-oxo-2-(pent-2-enyl)cyclopentyl) octanoic acid, OPC6 for 6-(3-oxo-2-(pent-2-enyl)cyclopentyl) hexanoic acid, OPC4 for 4-(3-oxo-2-(pent-2-enyl)cyclopentyl) butanoic acid, tnOPDA for tetranor-OPDA, 4,5-ddh-JA for 4,5-didehydrjasmonate, JA for jasmonic acid, JA-Ile for jasmonoyl-L-isoleucine, and MeJA for methyl jasmonate.
